D-glycero-D-manno-heptose 7-phosphate biosynthesis in Shewanella denitrificans (strain OS217 / ATCC BAA-1090 / DSM 15013)

Class: Carbohydrate biosynthesis

Sub-pathway: D-glycero-alpha-D-manno-heptose 7-phosphate and D-glycero-beta-D-manno-heptose 7-phosphate from sedoheptulose 7-phosphate
Step 1 of 1: Phosphoheptose isomerase, gene gmhA (Sden_0271), UniProt Q12SK9, EC 5.3.1.28
  2 D-sedoheptulose 7-phosphate = D-glycero-alpha-D-manno-heptose 7-phosphate + D-glycero-beta-D-manno-heptose 7-phosphate [RHEA:27489]
  Cofactors: Zn(2+)
  Location: Cytoplasm
  Evidence for the pathway: by sequence model
